GGT3, gamma-glutamyl transpeptidase 4 (Arabidopsis thaliana)

Lipid-related gene in the LIPID MAPS Proteome Database (LMP010237). Gene ID 829042. UniProt Q9M0G0.

Synonyms: F17A13.30; F17A13_30; gamma-glutamyl transpeptidase 3; gamma-glutamyl transpeptidase 4; GGT3; GGT4
EC Number: 2.3.2.2
Summary: The gene encodes a gamma-glutamyltransferase (AKA gamma-glutamyl transpeptidase, EC 2.3.2.2) that is located in the vacuole and is most active in roots. The encoded enzyme is involved in the initial degradation of glutathione conjugates in this cell compartment. It is also induced by xenobiotics and contributes to xenobiotics metabolism. Note that conflicting nomenclature exists in the literature: At4g29210 is named as GGT3 in Plant J. 2007 Mar 49(5):878-88; At4g29210 is named as GGT4 and At1g69820 as GGT3 in Plant Physiol. 2007 Aug 144(4):1715-32.
KEGG pathways: Arachidonic acid metabolism; Cyanoamino acid metabolism; Glutathione metabolism; Taurine and hypotaurine metabolism
GO function: gamma-glutamyltransferase activity (IMP); glutathione gamma-glutamylcysteinyltransferase activity (IDA); glutathione hydrolase activity (IEA)
GO process: glutathione catabolic process (IDA); response to toxic substance (IEA); xenobiotic metabolic process (IEP)
GO component: integral component of membrane (IEA); vacuole (IDA)
Domains: Gamma-glutamyltranspeptidase; Nucleophile aminohydrolases, N-terminal